carbamoyl phosphate + ATP + H2O = carbamoyl adenylate + phosphate + diphosphate
Rhea reaction RHEA:36375

Left side:
- carbamoyl phosphate [carbamoyl phosphate(2−)]: CHEBI:58228; formula CH2NO5P, charge -2; SMILES NC(=O)OP(=O)([O-])[O-]
- ATP [ATP(4−)]: CHEBI:30616; formula C10H12N5O13P3, charge -4; SMILES Nc1ncnc2c1ncn2[C@@H]1O[C@H](COP(=O)([O-])OP(=O)([O-])OP(=O)([O-])[O-])[C@@H](O)[C@H]1O
- H2O [water]: CHEBI:15377; formula H2O, charge 0; SMILES O
Right side:
- carbamoyl adenylate [carbamoyl adenylate(1−)]: CHEBI:73674; formula C11H14N6O8P, charge -1; SMILES NC(=O)OP(=O)([O-])OC[C@H]1O[C@@H](n2cnc3c(N)ncnc32)[C@H](O)[C@@H]1O
- phosphate [hydrogenphosphate]: CHEBI:43474; formula HO4P, charge -2; SMILES O=P([O-])([O-])O
- diphosphate [diphosphate(3−)]: CHEBI:33019; formula HO7P2, charge -3; SMILES O=P([O-])([O-])OP(=O)([O-])O
Reaction SMILES (left to right): NC(=O)OP(=O)([O-])[O-].NC1=NC=NC2=C1N=CN2[C@@H]1O[C@H](COP(=O)([O-])OP(=O)([O-])OP(=O)([O-])[O-])[C@@H](O)[C@H]1O.[H]O[H]>>NC(=O)OP(=O)([O-])OC[C@H]1O[C@@H](N2C=NC3=C2N=CN=C3N)[C@H](O)[C@@H]1O.O=P([O-])([O-])O.O=P([O-])([O-])OP(=O)([O-])O
Status: approved, chemically balanced.
Cross-references: KEGG R10541; EcoCyc RXN-14552; MetaCyc RXN-14552
Comment: RHEA:36375 part of RHEA:42096 RHEA:36375 part of RHEA:42100 RHEA:36375 part of RHEA:55636

Enzymes curated in Swiss-Prot (1 proteins, 1 organisms):
- Streptoalloteichus tenebrarius (strain ATCC 17920 / DSM 40477 / JCM 4838 / CBS 697.72 / NBRC 16177 / NCIMB 11028 / NRRL B-12390 / A12253. 1 / ISP 5477) (Streptomyces tenebrarius): tobZ, nebramycin 5' synthase (Q70IY1; physiological direction left-to-right; experimental; PMID:22383337)

Literature: PMID:22383337
